# Guanine nucleotide binding protein-like 1 (gene GNL1, UniProt B0V0L0, HMDBP11509, locus 6p21.3)

Organism: Homo sapiens
General function: Involved in GTP binding
Domains: MMR_HSR1 (PF01926)

## Associated metabolites
Guanosine triphosphate; Guanosine diphosphate; Guanosine monophosphate

## Gene Ontology
Component: cell part; intracellular
Function: nucleotide binding; gtp binding; guanyl ribonucleotide binding; guanyl nucleotide binding; purine nucleotide binding; binding